A KEGG ortholog group

Pathways:
- Plant-pathogen interaction (map04626)

The ortholog described above: enhanced disease susceptibility 1 protein
KEGG ortholog K18875
Symbol: EDS1

Genes in model organisms:
- Arabidopsis thaliana (thale cress): AT3G48080, EDS1
- Oryza sativa japonica (Japanese rice): 4346962

References:
- Heidrich K et al. Arabidopsis EDS1 connects pathogen effector recognition to cell compartment-specific immune responses. Science 334:1401-4 (2011) PMID:22158818
- Caldwell KS and Michelmore RW. Arabidopsis thaliana genes encoding defense signaling and recognition proteins exhibit contrasting evolutionary dynamics. Genetics 181:671-84 (2009) PMID:19064707
